Compound: H2O (part 10 of 15)
KEGG compound C00001

## Reactions
- 4-(Nitrosoamino)-1-(3-pyridinyl)-1-butanone + H2O <=> 4-Hydroxy-1-(3-pyridinyl)-1-butanone + Nitrogen + H2O (R09435)
- alpha-[3-(Nitrosoamino)propyl]-3-pyridinemethanol + H2O <=> 1-(3-Pyridinyl)-1,4-butanediol + Nitrogen + H2O (R09436)
- 7,12-Dimethylbenz[a]anthracene + Oxygen + NADPH + H+ <=> 7-Hydroxymethyl-12-methylbenz[a]anthracene + H2O + NADP+ (R09441, EC 1.14.14.-)
- 7,12-Dimethylbenz[a]anthracene + Oxygen + NADPH + H+ <=> 7,12-Dimethylbenz[a]anthracene 5,6-oxide + H2O + NADP+ (R09442, EC 1.14.14.1)
- 7,12-Dimethylbenz[a]anthracene 5,6-oxide + H2O <=> trans-5,6-Dihydro-5,6-dihydroxy-7,12-dimethylbenz[a]anthracene (R09443, EC 3.3.2.9)
- 2 Nitric oxide + Menaquinol <=> Nitrous oxide + Menaquinone + H2O (R09445, EC 1.7.5.2)
- 2 Nitric oxide + NADPH + H+ <=> Nitrous oxide + NADP+ + H2O (R09446, EC 1.7.1.14)
- D-Glucuronate + NAD+ + H2O <=> D-Glucarate + NADH + H+ (R09447)
- Long-chain acyl-CoA + H2O <=> Long-chain fatty acid + CoA (R09450, EC 3.1.2.2)
- Hexadecanoic acid + [Reduced NADPH---hemoprotein reductase] + Oxygen <=> 16-Hydroxypalmitate + [Oxidized NADPH---hemoprotein reductase] + H2O (R09451, EC 1.14.14.80, 1.14.-.-)
- (9Z)-Octadecenoic acid + [Reduced NADPH---hemoprotein reductase] + Oxygen <=> 18-Hydroxyoleate + [Oxidized NADPH---hemoprotein reductase] + H2O (R09452, EC 1.14.14.80, 1.14.-.-)
- 9,10-Epoxystearate + NADPH + Oxygen + H+ <=> 9,10-Epoxy-18-hydroxystearate + NADP+ + H2O (R09453, EC 1.14.-.-)
- Docosanoic acid + NADPH + Oxygen + H+ <=> 22-Hydroxydocosanoate + NADP+ + H2O (R09454, EC 1.14.-.-)
- 16-Hydroxypalmitate + NADPH + Oxygen + H+ <=> 10,16-Dihydroxyhexadecanoic acid + NADP+ + H2O (R09460, EC 1.14.-.-)
- 9,10-Dihydroxystearate + NADPH + Oxygen + H+ <=> 9,10,18-Trihydroxystearate + NADP+ + H2O (R09461, EC 1.14.-.-)
- 9,10-Epoxy-18-hydroxystearate + H2O <=> 9,10,18-Trihydroxystearate (R09464, EC 3.3.2.-)
- 9,10-Epoxystearate + H2O <=> 9,10-Dihydroxystearate (R09465, EC 3.3.2.-)
- 6-Hydroxypseudooxynicotine + 2 H2O <=> 6-Hydroxy-3-succinoylpyridine + Methylamine (R09471)
- 6-Hydroxy-3-succinoylpyridine + 2 NADH + 2 H+ + Oxygen <=> 2,5-Dihydroxypyridine + Succinate semialdehyde + 2 NAD+ + H2O (R09472, EC 1.14.13.163)
- Nicotinate + H2O + 2 Ferricytochrome <=> 6-Hydroxynicotinate + 2 Ferrocytochrome + 2 H+ (R09473, EC 1.17.2.1)
- (1E,4S,5E,7R)-Germacra-1(10),5-dien-11-ol + H2O <=> Geosmin + Acetone (R09487, EC 4.1.99.16)
- 2 Menaquinol + Oxygen + n H+ <=> 2 Menaquinone + 2 H2O + n H+ (R09492, EC 7.1.1.5)
- D-Amino acid + H2O + Quinone <=> 2-Oxo acid + Ammonia + Hydroquinone (R09493, EC 1.4.5.1)
- N6-(L-1,3-Dicarboxypropyl)-L-lysine + H2O + Oxygen <=> L-2-Aminoadipate 6-semialdehyde + L-Glutamate + Hydrogen peroxide (R09495, EC 1.5.3.18)
- Nitrate + Hydroquinone <=> Nitrite + Quinone + H2O (R09497, EC 1.7.5.1)
- Dimethyl sulfoxide + H2O + NAD+ <=> Dimethyl sulfone + NADH + H+ (R09498, EC 1.8.1.17)
- Dimethyl sulfide + 2 Ferricytochrome c2 + H2O <=> Dimethyl sulfoxide + 2 Ferrocytochrome c2 + 2 H+ (R09500, EC 1.8.2.4)
- Dimethyl sulfide + Menaquinone + H2O <=> Dimethyl sulfoxide + Menaquinol (R09501, EC 1.8.5.3)
- 2 H2O + 2 Plastoquinone + 4 hn <=> Oxygen + 2 Plastoquinol (R09503, EC 1.10.3.9)
- 2 Ubiquinol + Oxygen <=> 2 Ubiquinone + 2 H2O (R09504, EC 1.10.3.11)
- Alkane + Hydrobromic acid + Hydrogen peroxide <=> RBr + 2 H2O (R09505, EC 1.11.1.18)
- Alkane + Hydrogen peroxide <=> ROH + H2O (R09507, EC 1.11.2.1)
- Methanesulfonic acid + NADH + H+ + Oxygen <=> Formaldehyde + NAD+ + Sulfite + H2O (R09513, EC 1.14.13.111)
- Urate + NADH + H+ + Oxygen <=> 5-Hydroxyisourate + NAD+ + H2O (R09514, EC 1.14.13.113)
- Calcitriol + 2 Reduced adrenal ferredoxin + 2 H+ + Oxygen <=> Calcitetrol + 2 Oxidized adrenal ferredoxin + H2O (R09515, EC 1.14.15.16)
- Calcidiol + 2 Reduced adrenal ferredoxin + 2 H+ + Oxygen <=> Secalciferol + 2 Oxidized adrenal ferredoxin + H2O (R09516, EC 1.14.15.16)
- Anthranilate + FADH2 + Oxygen <=> 3-Hydroxyanthranilate + FAD + H2O (R09517, EC 1.14.14.8)
- Methane + Hydroquinone + Oxygen <=> Methanol + Quinone + H2O (R09518, EC 1.14.18.3)
- Ammonia + Reduced acceptor + Oxygen <=> Hydroxylamine + Acceptor + H2O (R09519, EC 1.14.99.39)
- trans,trans-Farnesyl diphosphate + H2O <=> beta-Eudesmol + Diphosphate (R09526, EC 4.2.3.68)
- 2,3-Bisphospho-D-glycerate + H2O <=> 2-Phospho-D-glycerate + Orthophosphate (R09532, EC 3.1.3.80)
- Baicalin + H2O <=> Baicalein + D-Glucuronate (R09533, EC 3.2.1.167)
- Hesperidin + H2O <=> Hesperetin + Rutinose (R09534, EC 3.2.1.168)
- Angiotensin II + H2O <=> Angiotensin (1-7) + L-Phenylalanine (R09535, EC 3.4.17.23)
- Anandamide + H2O <=> Arachidonate + Ethanolamine (R09536, EC 3.5.1.99)
- Oleamide + H2O <=> (9Z)-Octadecenoic acid + Ammonia (R09537, EC 3.5.1.99)
- CDP-choline + H2O <=> CMP + Choline phosphate (R09538, EC 3.6.1.53)
- 2 Ascorbate + Hydrogen peroxide <=> 2 Monodehydroascorbate + 2 H2O (R09540, EC 1.11.1.11)
- (R)-2,3-Dihydroxypropane-1-sulfonate + 2 NAD+ + H2O <=> (2R)-3-Sulfolactate + 2 NADH + 2 H+ (R09545, EC 1.1.1.308)
- Germacra-1(10),4,11(13)-trien-12-ol + 2 [Reduced NADPH---hemoprotein reductase] + 2 Oxygen <=> Germacrene A acid + 2 [Oxidized NADPH---hemoprotein reductase] + 3 H2O (R09548, EC 1.14.14.95, 1.1.1.314)
- (+)-Germacrene A + [Reduced NADPH---hemoprotein reductase] + Oxygen <=> Germacra-1(10),4,11(13)-trien-12-ol + [Oxidized NADPH---hemoprotein reductase] + H2O (R09549, EC 1.14.14.95, 1.14.13.123)
- 3,4-Didehydroadipyl-CoA semialdehyde + NADP+ + H2O <=> 3,4-Didehydroadipyl-CoA + NADPH + H+ (R09554, EC 1.2.1.77)
- Benzoyl-CoA + NADPH + H+ + Oxygen <=> 2,3-Epoxy-2,3-dihydrobenzoyl-CoA + NADP+ + H2O (R09555, EC 1.14.13.208)
- 2,3-Epoxy-2,3-dihydrobenzoyl-CoA + 2 H2O <=> 3,4-Didehydroadipyl-CoA semialdehyde + Formate (R09556, EC 4.1.2.44)
- Farnesylcysteine + Oxygen + H2O <=> 2-trans,6-trans-Farnesal + L-Cysteine + Hydrogen peroxide (R09562, EC 1.8.3.5, 1.8.3.6)
- 2 Glutathione amide + Hydrogen peroxide <=> Glutathione amide disulfide + 2 H2O (R09563, EC 1.11.1.17)
- Cl- + Hydrogen peroxide + H+ <=> Hypochlorous acid + H2O (R09564, EC 1.11.2.2)
- 4 2-Imino-3-(7-chloroindol-3-yl)propanoate + Oxygen <=> 2 3,4-Bis(7-chloroindol-3-yl)pyrrole-2,5-dicarboxylate + 2 Ammonia + 2 H2O (R09566, EC 1.21.98.2)
- 3,4-Bis(7-chloroindol-3-yl)pyrrole-2,5-dicarboxylate + 4 Oxygen + 4 NADH + 4 H+ <=> Dichloroarcyriaflavin A + 2 CO2 + 6 H2O + 4 NAD+ (R09567, EC 1.13.12.17)
- 4'-O-Demethylrebeccamycin + H2O <=> Dichloroarcyriaflavin A + beta-D-Glucose (R09568, EC 4.3.3.5)
- L-Tryptophan + FADH2 + Cl- + Oxygen + H+ <=> 7-Chloro-L-tryptophan + FAD + 2 H2O (R09570, EC 1.14.19.9)
- Dinoflagellate luciferin + Oxygen <=> Oxidized dinoflagellate luciferin + H2O + hn (R09571, EC 1.13.12.18)
- 5-Epiaristolochene + 2 [Reduced NADPH---hemoprotein reductase] + 2 Oxygen <=> Capsidiol + 2 [Oxidized NADPH---hemoprotein reductase] + 2 H2O (R09573, EC 1.14.14.149, 1.14.13.119)
- Germacrene A acid + [Reduced NADPH---hemoprotein reductase] + Oxygen <=> Costunolide + [Oxidized NADPH---hemoprotein reductase] + 2 H2O (R09575, EC 1.14.14.150, 1.14.13.120)
- Vetispiradiene + [Reduced NADPH---hemoprotein reductase] + Oxygen <=> Solavetivol + [Oxidized NADPH---hemoprotein reductase] + H2O (R09576, EC 1.14.14.151, 1.14.13.121)
- Solavetivol + [Reduced NADPH---hemoprotein reductase] + Oxygen <=> Solavetivone + [Oxidized NADPH---hemoprotein reductase] + 2 H2O (R09577, EC 1.14.14.151, 1.14.13.121)
- L-Phenylalanine + 2 Oxygen + 2 [Reduced NADPH---hemoprotein reductase] <=> (E)-Phenylacetaldoxime + 2 [Oxidized NADPH---hemoprotein reductase] + CO2 + 3 H2O (R09578, EC 1.14.14.40)
- L-Phenylalanine + Oxygen + [Reduced NADPH---hemoprotein reductase] <=> N-Hydroxy-L-phenylalanine + [Oxidized NADPH---hemoprotein reductase] + H2O (R09579, EC 1.14.14.40)
- N-Hydroxy-L-phenylalanine + Oxygen + [Reduced NADPH---hemoprotein reductase] <=> N,N-Dihydroxy-L-phenylalanine + [Oxidized NADPH---hemoprotein reductase] + H2O (R09580, EC 1.14.14.40)
- N,N-Dihydroxy-L-phenylalanine <=> (E)-Phenylacetaldoxime + CO2 + H2O (R09581, EC 1.14.14.40)
- L-Tryptophan + [Reduced NADPH---hemoprotein reductase] + Oxygen <=> N-Hydroxy-L-tryptophan + [Oxidized NADPH---hemoprotein reductase] + H2O (R09583, EC 1.14.14.156, 1.14.13.125)
- N-Hydroxy-L-tryptophan + [Reduced NADPH---hemoprotein reductase] + Oxygen <=> N,N-Dihydroxy-L-tryptophan + [Oxidized NADPH---hemoprotein reductase] + H2O (R09584, EC 1.14.14.156, 1.14.13.125)
- N,N-Dihydroxy-L-tryptophan <=> Indole-3-acetaldehyde oxime + CO2 + H2O (R09585, EC 1.14.14.156)
- Pyrrole-2-carboxylate + NADH + H+ + Oxygen <=> 5-Hydroxypyrrole-2-carboxylate + NAD+ + H2O (R09586, EC 1.14.13.130)
- Progesterone + 2 Reduced [2Fe-2S] ferredoxin + Oxygen <=> 15beta-Hydroxyprogesterone + 2 Oxidized [2Fe-2S] ferredoxin + H2O (R09587, EC 1.14.15.8)
- [tRNA(Ile2)]-cytidine34 + L-Lysine + ATP <=> [tRNA(Ile2)]-lysidine34 + AMP + Diphosphate + H2O (R09597, EC 6.3.4.19)
- Cobyrinate + L-Glutamine + ATP + H2O <=> Cobyrinate c-monamide + L-Glutamate + ADP + Orthophosphate (R09598, EC 6.3.5.11)
- Cobyrinate c-monamide + L-Glutamine + ATP + H2O <=> Cob(II)yrinate a,c diamide + L-Glutamate + ADP + Orthophosphate (R09599, EC 6.3.5.11)
- Pratensein + [Reduced NADPH---hemoprotein reductase] + Oxygen <=> 5-Hydroxypseudobaptigenin + [Oxidized NADPH---hemoprotein reductase] + 2 H2O (R09602, EC 1.14.19.63, 1.14.21.8)
- beta-Amyrin + [Reduced NADPH---hemoprotein reductase] + Oxygen <=> 24-Hydroxy-beta-amyrin + [Oxidized NADPH---hemoprotein reductase] + H2O (R09604, EC 1.14.14.134)
- Sophoradiol + [Reduced NADPH---hemoprotein reductase] + Oxygen <=> Soyasapogenol B + [Oxidized NADPH---hemoprotein reductase] + H2O (R09605, EC 1.14.14.134)
- trans,trans-Farnesyl diphosphate + H2O <=> (+)-Epicubenol + Diphosphate (R09617, EC 4.2.3.64)
- trans,trans-Farnesyl diphosphate + H2O <=> (3R,6E)-Nerolidol + Diphosphate (R09618, EC 4.2.3.49)
- trans,trans-Farnesyl diphosphate + H2O <=> (-)-Drimenol + Diphosphate (R09628, EC 4.2.3.194)
- trans,trans-Farnesyl diphosphate + H2O <=> Patchoulol + Diphosphate (R09629, EC 4.2.3.70)
- trans,trans-Farnesyl diphosphate + H2O <=> Presilphiperfolan-8beta-ol + Diphosphate (R09630, EC 4.2.3.74)
- ATP + 1,6-Anhydro-N-acetyl-beta-muramate + H2O <=> ADP + N-Acetyl-beta-muramate 6-phosphate (R09640, EC 2.7.1.170)
- Fluoroacetyl-CoA + H2O <=> Fluoroacetate + CoA (R09643, EC 3.1.2.29)
- 1,2-Diacyl-sn-glycerol 3-diphosphate + H2O <=> Phosphatidate + Orthophosphate (R09644, EC 3.6.1.75)
- 2-O-(6-Phospho-alpha-mannosyl)-D-glycerate + H2O <=> D-Mannose 6-phosphate + D-Glycerate (R09645, EC 3.2.1.-)
- N-Acyl-L-homoserine lactone + H2O <=> L-Homoserine lactone + Carboxylate (R09646, EC 3.5.1.97)
- (R)-Piperazine-2-carboxamide + H2O <=> (R)-Piperazine-2-carboxylate + Ammonia (R09647, EC 3.5.1.100)
- beta-Alaninamide + H2O <=> beta-Alanine + Ammonia (R09648, EC 3.5.1.100)
- (S)-Piperazine-2-carboxamide + H2O <=> (S)-Piperazine-2-carboxylate + Ammonia (R09649, EC 3.5.1.101)
- L-Prolinamide + H2O <=> L-Proline + Ammonia (R09650, EC 3.5.1.101)
- 1-O-(2-Acetamido-2-deoxy-alpha-D-glucopyranosyl)-1D-myo-inositol + H2O <=> 1-O-(2-Amino-2-deoxy-alpha-D-glucopyranosyl)-1D-myo-inositol + Acetate (R09651, EC 3.5.1.103)
- Streptothricin F + H2O <=> Streptothricin F acid (R09657, EC 3.5.2.19)
- 5'-Methylthioadenosine + H2O <=> 5'-S-Methyl-5'-thioinosine + Ammonia (R09660, EC 3.5.4.31)
- 5-Nitroanthranilate + H2O <=> 5-Nitrosalicylate + Ammonia (R09661, EC 3.5.99.8)
- 2-O-(alpha-D-Glucopyranosyl)-3-phospho-D-glycerate + H2O <=> 2-O-(alpha-D-Glucopyranosyl)-D-glycerate + Orthophosphate (R09664, EC 3.1.3.85)
- 4,4'-Diapolycopene + 4 Reduced acceptor + 4 Oxygen <=> 4,4'-Diapolycopenedial + 4 Acceptor + 6 H2O (R09671, EC 1.14.99.44)
- [Protein]-3-O-(N-acetyl-D-glucosaminyl)-L-serine + H2O <=> [Protein]-L-serine + N-Acetyl-D-glucosamine (R09672, EC 3.2.1.169)
- [Protein]-3-O-(N-acetyl-D-glucosaminyl)-L-threonine + H2O <=> [Protein]-L-threonine + N-Acetyl-D-glucosamine (R09673, EC 3.2.1.169)
- Fumonisin B1 + 2 H2O <=> Aminopentol + 2 Propane-1,2,3-tricarboxylate (R09674, EC 3.1.1.87)
- (S)-Piperidine-2-carboxamide + H2O <=> L-Pipecolate + Ammonia (R09680, EC 3.5.1.101)
- Copalyl diphosphate + H2O <=> Phyllocladan-16alpha-ol + Diphosphate (R09686, EC 4.2.3.45)
- 1,5-Anhydro-D-fructose <=> 1,5-Anhydro-4-deoxy-D-glycero-hex-3-en-2-ulose + H2O (R09694, EC 4.2.1.110, 4.2.1.111)
- 1,5-Anhydro-D-fructose <=> 2-Hydroxy-2-(hydroxymethyl)-2H-pyran-3(6H)-one + H2O (R09696, EC 4.2.1.110)
- UDP-N-acetyl-alpha-D-glucosamine <=> UDP-2-acetamido-2,6-dideoxy-beta-L-arabino-hexos-4-ulose + H2O (R09697, EC 4.2.1.115)
- (3R)-3-Hydroxyacyl-CoA <=> trans-2,3-Dehydroacyl-CoA + H2O (R09698, EC 4.2.1.119)
- 9(S)-HPODE <=> Colneleate + H2O (R09699, EC 4.2.1.121)
- Arabidiol <=> (S)-2,3-Epoxysqualene + H2O (R09700, EC 4.2.1.124)
- Dammarenediol-II <=> (S)-2,3-Epoxysqualene + H2O (R09701, EC 4.2.1.125)
- (+)-Linalool <=> Myrcene + H2O (R09702, EC 4.2.1.127)
- Peptidoglycan(N-acetyl-D-glucosamine) + n H2O <=> Peptidoglycan-D-glucosamine + n Acetate (R09721, EC 3.5.1.104)
- [L-Asp(4-L-Arg)]n+1(n) + H2O <=> [L-Asp(4-L-Arg)]n(n-1) + L-Asp(4-L-Arg) (R09722, EC 3.4.15.6)
- Abscisic acid glucose ester + H2O <=> D-Glucose + Abscisate (R09723, EC 3.2.1.175)
- trans-Permethrin + H2O <=> (3-Phenoxyphenyl)methanol + (1S,3R)-3-(2,2-Dichloroethenyl)-2,2-dimethylcyclopropanecarboxylate (R09724, EC 3.1.1.88)
- Pimeloyl-[acyl-carrier protein] methyl ester + H2O <=> Pimeloyl-[acyl-carrier protein] + Methanol (R09725, EC 3.1.1.85)
- 4,4'-Diaponeurosporene + 2 Reduced acceptor + 2 Oxygen <=> 4,4'-Diaponeurosporen-4-al + 2 Acceptor + 3 H2O (R09727, EC 1.14.99.44)
- 4,4'-Diaponeurosporen-4-al + Reduced acceptor + Oxygen <=> 4,4'-Diaponeurosporenic acid + Acceptor + H2O (R09728, EC 1.2.99.-)
- Adenylated molybdopterin + Molybdate <=> Molybdoenzyme molybdenum cofactor + AMP + H2O (R09735, EC 2.10.1.1)
- Fatty acid + Hydrogen peroxide <=> alpha-Hydroxy fatty acid + H2O (R09740, EC 1.11.2.4)
- Fatty acid + Hydrogen peroxide <=> 3-Hydroxy fatty acid + H2O (R09741, EC 1.11.2.4)
- Lupan-3beta,20-diol <=> (S)-2,3-Epoxysqualene + H2O (R09743, EC 4.2.1.128)
- beta-Carotene + 4 Reduced ferredoxin + 2 H+ + 2 Oxygen <=> Zeaxanthin + 4 Oxidized ferredoxin + 2 H2O (R09747, EC 1.14.15.24)
- 3 Nitrite <=> 2 Nitric oxide + Nitrate + H2O (R09751, EC 1.7.6.1)
- D-glycero-alpha-D-manno-Heptose 1,7-bisphosphate + H2O <=> D-glycero-alpha-D-manno-Heptose 1-phosphate + Orthophosphate (R09771, EC 3.1.3.83)
- LysW-gamma-L-lysine + H2O <=> L-Lysine + alpha-Aminoadipate carrier protein LysW (R09779, EC 3.5.1.130)
- 4'-Apo-beta,psi-caroten-4'-al + NAD+ + H2O <=> Neurosporaxanthin + NADH + H+ (R09783, EC 1.2.1.82)
- 2-Oxoglutarate + Oxygen <=> Ethylene + 3 CO2 + H2O (R09784, EC 1.13.12.19)
- Dimethyl sulfide + Oxygen + NADH + H+ <=> Methanethiol + Formaldehyde + NAD+ + H2O (R09786, EC 1.14.13.131)
- Arsenite + H2O + 2 Ferricytochrome c <=> Arsenate ion + 2 Ferrocytochrome c + 2 H+ (R09787, EC 1.20.2.1, 1.20.9.1)
- trans,trans-Farnesyl diphosphate + H2O <=> alpha-Eudesmol + Diphosphate (R09788, EC 4.2.3.85)
- trans,trans-Farnesyl diphosphate + H2O <=> 10-epi-gamma-Eudesmol + Diphosphate (R09789, EC 4.2.3.84)
- 1,1'-Dihydroxylycopene <=> 1-Hydroxy-1,2-dihydrolycopene + H2O (R09790, EC 4.2.1.131)
- Pyrrole-2-carboxylate + H2O <=> Pyrrole + HCO3- (R09795, EC 4.1.1.93)
- (R)-Lactate <=> Methylglyoxal + H2O (R09796, EC 4.2.1.130)
- Nitrilotriacetic acid + Reduced FMN + Oxygen <=> Iminodiacetate + Glyoxylate + FMN + H2O (R09798, EC 1.14.14.10)
- Nitric oxide + Ammonia + 3 Ferrocytochrome c <=> Hydrazine + H2O + 3 Ferricytochrome c (R09799, EC 1.7.2.7)
- Ectoine + H2O <=> N(alpha)-Acetyl-L-2,4-diaminobutyrate (R09800, EC 3.5.4.44)
- N(alpha)-Acetyl-L-2,4-diaminobutyrate + H2O <=> L-2,4-Diaminobutanoate + Acetate (R09801, EC 3.5.1.125)
- L-Aspartate 4-semialdehyde + NAD+ + H2O <=> L-Aspartate + NADH + H+ (R09805, EC 1.2.1.-)
- Nitric oxide + Ammonia <=> Nitrous oxide + H2O (R09809, EC 1.7.1.14)
- Pentalenene + 2 Reduced ferredoxin + 2 H+ + Oxygen <=> Pentalen-13-ol + 2 Oxidized ferredoxin + H2O (R09812, EC 1.14.15.32, 1.14.13.133)
- Pentalen-13-ol + 2 Reduced ferredoxin + 2 H+ + Oxygen <=> Pentalen-13-al + 2 Oxidized ferredoxin + 2 H2O (R09813, EC 1.14.15.32, 1.14.13.133)
- Pentalenene + 4 Reduced ferredoxin + 4 H+ + 2 Oxygen <=> Pentalen-13-al + 4 Oxidized ferredoxin + 3 H2O (R09814, EC 1.14.15.32)
- beta-Amyrin + [Reduced NADPH---hemoprotein reductase] + Oxygen <=> 11alpha-Hydroxy-beta-amyrin + H2O + [Oxidized NADPH---hemoprotein reductase] (R09815, EC 1.14.14.152, 1.14.13.134)
- 11alpha-Hydroxy-beta-amyrin + [Reduced NADPH---hemoprotein reductase] + Oxygen <=> 11-Oxo-beta-amyrin + 2 H2O + [Oxidized NADPH---hemoprotein reductase] (R09816, EC 1.14.14.152, 1.14.13.134)
- beta-Amyrin + 2 [Reduced NADPH---hemoprotein reductase] + 2 Oxygen <=> 11-Oxo-beta-amyrin + 3 H2O + 2 [Oxidized NADPH---hemoprotein reductase] (R09817, EC 1.14.14.152, 1.14.13.134)
- 1-Hydroxy-2-naphthoate + NADPH + H+ + Oxygen <=> Naphthalene-1,2-diol + NADP+ + H2O + CO2 (R09818, EC 1.14.13.135)
- 3-Hydroxy-9,10-secoandrosta-1,3,5(10)-triene-9,17-dione + Reduced FMN + Oxygen <=> 3,4-Dihydroxy-9,10-secoandrosta-1,3,5(10)-triene-9,17-dione + FMN + H2O (R09819, EC 1.14.14.12)
- 3-Oxo-5,6-dehydrosuberyl-CoA semialdehyde + NADP+ + H2O <=> 3-Oxo-5,6-dehydrosuberyl-CoA + NADPH + H+ (R09820, EC 1.2.1.91)
- Retinyl ester + H2O <=> 13-cis-Retinol + Fatty acid (R09826, EC 3.1.1.90)
- Phosphatidylinositol-3,4,5-trisphosphate + H2O <=> 1-Phosphatidyl-1D-myo-inositol 3,4-bisphosphate + Orthophosphate (R09827, EC 3.1.3.36, 3.1.3.86)
- L-Tyrosine + H2O + NAD+ <=> 3-(4-Hydroxyphenyl)pyruvate + Ammonia + NADH + H+ (R09830, EC 1.4.1.20)
- beta-D-4-Deoxy-Delta4-GlcA-(1->4)-beta-D-Glc-(1->4)-alpha-L-Rha-(1->3)-D-Glc + H2O <=> 5-Dehydro-4-deoxy-D-glucuronate + beta-D-Glc-(1->4)-alpha-L-Rha-(1->3)-D-Glc (R09831, EC 3.2.1.179)
- 8-Oxo-dGTP + H2O <=> 8-Oxo-dGMP + Diphosphate (R09832, EC 3.6.1.55)
- 2-Hydroxy-dATP + H2O <=> 2-Hydroxy-dAMP + Diphosphate (R09833, EC 3.6.1.56)
- UDP-2,4-bis(acetamido)-2,4,6-trideoxy-beta-L-altropyranose + H2O <=> 2,4-Bis(acetamido)-2,4,6-trideoxy-beta-L-altropyranose + UDP (R09834, EC 3.6.1.57)
- (+)-beta-Caryophyllene + H2O <=> (+)-Caryolan-1-ol (R09835, EC 4.2.1.138)
- 2-Oxepin-2(3H)-ylideneacetyl-CoA + H2O <=> 3-Oxo-5,6-dehydrosuberyl-CoA semialdehyde (R09836, EC 3.3.2.12)
- Phenylacetyl-CoA + Oxygen + NADPH + H+ <=> 2-(1,2-Epoxy-1,2-dihydrophenyl)acetyl-CoA + H2O + NADP+ (R09838, EC 1.14.13.149)
- Phenylacetyl-CoA + H2O <=> Phenylacetic acid + CoA (R09840, EC 3.1.2.-)
- 2,4-Bis(acetamido)-2,4,6-trideoxy-beta-L-altropyranose + Phosphoenolpyruvate + H2O <=> Pseudaminic acid + Orthophosphate (R09841, EC 2.5.1.97)
- S-Farnesyl protein + H2O <=> Protein C-terminal S-farnesyl-L-cysteine + Peptide (R09845, EC 3.4.24.84, 3.4.22.-)
- Protein C-terminal S-farnesyl-L-cysteine + Methanol <=> Protein C-terminal S-farnesyl-L-cysteine methyl ester + H2O (R09846, EC 3.1.1.-)
- Cholest-4-en-3-one + 2 Reduced ferredoxin + 2 H+ + Oxygen <=> (25S)-26-Hydroxycholest-4-en-3-one + 2 Oxidized ferredoxin + H2O (R09859, EC 1.14.15.29)
- Androsta-1,4-diene-3,17-dione + 2 Reduced ferredoxin + 2 H+ + Oxygen <=> 9alpha-Hydroxyandrosta-1,4-diene-3,17-dione + 2 Oxidized ferredoxin + H2O (R09860, EC 1.14.15.30)
- ent-Isokaurene + Oxygen + [Reduced NADPH---hemoprotein reductase] <=> ent-2alpha-Hydroxyisokaurene + H2O + [Oxidized NADPH---hemoprotein reductase] (R09861, EC 1.14.14.76, 1.14.13.143)
- 9beta-Pimara-7,15-diene + Oxygen + [Reduced NADPH---hemoprotein reductase] <=> 9beta-Pimara-7,15-dien-19-ol + [Oxidized NADPH---hemoprotein reductase] + H2O (R09862, EC 1.14.14.111, 1.14.13.144)
- 9beta-Pimara-7,15-dien-19-ol + Oxygen + [Reduced NADPH---hemoprotein reductase] <=> 9beta-Pimara-7,15-dien-19-al + [Oxidized NADPH---hemoprotein reductase] + 2 H2O (R09863, EC 1.14.14.111, 1.14.13.144)
- 9beta-Pimara-7,15-dien-19-al + Oxygen + [Reduced NADPH---hemoprotein reductase] <=> 9beta-Pimara-7,15-dien-19-oate + [Oxidized NADPH---hemoprotein reductase] + H2O (R09864, EC 1.14.14.111)
- 9beta-Pimara-7,15-diene + 3 Oxygen + 3 [Reduced NADPH---hemoprotein reductase] <=> 9beta-Pimara-7,15-dien-19-oate + 3 [Oxidized NADPH---hemoprotein reductase] + 4 H2O (R09865, EC 1.14.14.111)
- ent-Cassa-12,15-diene + Oxygen + [Reduced NADPH---hemoprotein reductase] <=> ent-11beta-Hydroxycassa-12,15-diene + [Oxidized NADPH---hemoprotein reductase] + H2O (R09866, EC 1.14.14.112, 1.14.13.145)
- Taxa-4(20),11(12)-dien-5alpha-acetoxy-10beta-ol + Oxygen + NADPH + H+ <=> 10beta,14beta-Dihydroxytaxa-4(20),11-dien-5alpha-yl acetate + NADP+ + H2O (R09867, EC 1.14.13.146)
- Taxusin + [Reduced NADPH---hemoprotein reductase] + Oxygen <=> 7beta-Hydroxytaxusin + [Oxidized NADPH---hemoprotein reductase] + H2O (R09868, EC 1.14.14.182, 1.14.13.147)
- Geranylgeranyl diphosphate + H2O <=> (13E)-Labda-7,13-dien-15-ol + Diphosphate (R09874, EC 3.1.7.10)
- Leukotriene C4 + H2O <=> Leukotriene D4 + L-Glutamate (R09875, EC 3.4.19.14)
- 8-Oxoguanine + H2O <=> Urate + Ammonia (R09876, EC 3.5.4.32)
- 8-Oxo-dGDP + H2O <=> 8-Oxo-dGMP + Orthophosphate (R09877, EC 3.6.1.58)
- P1,P6-Bis(5'-adenosyl)hexaphosphate + H2O <=> 2 ATP (R09879, EC 3.6.1.61)
- Bis(5'-adenosyl) pentaphosphate + H2O <=> ATP + ADP (R09880, EC 3.6.1.61)
- P1,P6-Bis(5'-adenosyl)hexaphosphate + H2O <=> Adenosine 5'-pentaphosphate + AMP (R09881, EC 3.6.1.60)
- Bis(5'-adenosyl) pentaphosphate + H2O <=> Adenosine tetraphosphate + AMP (R09882, EC 3.6.1.60)
- 3-Hydroxy-5,9,17-trioxo-4,5:9,10-disecoandrosta-1(10),2-dien-4-oate + H2O <=> 3-[(3aS,4S,7aS)-7a-Methyl-1,5-dioxo-octahydro-1H-inden-4-yl]propanoate + (2Z,4Z)-2-Hydroxyhexa-2,4-dienoate (R09883, EC 3.7.1.17)
- trans,trans-Farnesyl diphosphate + H2O <=> Cubebol + Diphosphate (R09891, EC 4.2.3.91)
- trans,trans-Farnesyl diphosphate + H2O <=> Avermitilol + Diphosphate (R09896, EC 4.2.3.96)
- trans,trans-Farnesyl diphosphate + H2O <=> (+)-T-Muurolol + Diphosphate (R09898, EC 4.2.3.98)
- Stemod-13(17)-ene + 3 Oxygen + 3 [Reduced NADPH---hemoprotein reductase] <=> syn-Stemoden-19-oate + 3 [Oxidized NADPH---hemoprotein reductase] + 4 H2O (R09921, EC 1.14.14.111, 1.14.13.144)
- (+)-Linalool + [Reduced NADPH---hemoprotein reductase] + Oxygen <=> (6E)-8-Hydroxylinalool + [Oxidized NADPH---hemoprotein reductase] + H2O (R09922, EC 1.14.14.84)
- (-)-Linalool + [Reduced NADPH---hemoprotein reductase] + Oxygen <=> (6E)-8-Hydroxylinalool + [Oxidized NADPH---hemoprotein reductase] + H2O (R09923, EC 1.14.14.84)
- (6E)-8-Hydroxylinalool + [Reduced NADPH---hemoprotein reductase] + Oxygen <=> (6E)-8-Oxolinalool + [Oxidized NADPH---hemoprotein reductase] + 2 H2O (R09924, EC 1.14.14.84)
- Linalool + 2 [Reduced NADPH---hemoprotein reductase] + 2 Oxygen <=> (6E)-8-Oxolinalool + 2 [Oxidized NADPH---hemoprotein reductase] + 3 H2O (R09925, EC 1.14.14.84)
- Humulene + Oxygen + [Reduced NADPH---hemoprotein reductase] <=> 10-Hydroxy-alpha-humulene + [Oxidized NADPH---hemoprotein reductase] + H2O (R09934, EC 1.14.14.113, 1.14.13.150)
- (+)-Sabinene + NADPH + H+ + Oxygen <=> (+)-cis-Sabinol + NADP+ + H2O (R09935, EC 1.14.13.153)
- Lupanine + 2 Ferricytochrome c + H2O <=> 17-Hydroxylupanine + 2 Ferrocytochrome c + 2 H+ (R09938, EC 1.17.2.2)
- (Z)-3-Ureidoacrylate peracid + H2O <=> (Z)-3-Peroxyaminoacrylate + Carbamate (R09947, EC 3.5.1.110)
- (Z)-3-Ureidoacrylate peracid + H2O <=> (Z)-3-Peroxyaminoacrylate + CO2 + Ammonia (R09948, EC 3.5.1.110)
- (Z)-2-Methylureidoacrylate peracid + H2O <=> (Z)-2-Methylperoxyaminoacrylate + Carbamate (R09949, EC 3.5.1.110)
- (Z)-2-Methylureidoacrylate peracid + H2O <=> (Z)-2-Methylperoxyaminoacrylate + CO2 + Ammonia (R09950, EC 3.5.1.110)
- 7,8-Dihydroneopterin 3'-triphosphate + H2O <=> 6-Carboxy-5,6,7,8-tetrahydropterin + Acetaldehyde + Triphosphate (R09959, EC 4.1.2.50)
- 4-Hydroxy-2-oxohexanoic acid <=> (2Z,4Z)-2-Hydroxyhexa-2,4-dienoate + H2O (R09960, EC 4.2.1.132)
- Geranyl diphosphate + H2O <=> 1,8-Cineole + Diphosphate (R09964, EC 4.2.3.108)
- Copal-8-ol diphosphate <=> Geranylgeranyl diphosphate + H2O (R09967, EC 4.2.1.133)
- Geranyl diphosphate + H2O <=> (R)-(+)-alpha-Terpineol + Diphosphate (R09968, EC 4.2.3.112)
- (E)-2-Methylgeranyl diphosphate + H2O <=> 2-Methylisoborneol + Diphosphate (R09973, EC 4.2.3.118)
- 2 ATP + Ammonia + 7-Carboxy-7-carbaguanine <=> 2 AMP + 2 Diphosphate + 7-Cyano-7-carbaguanine (R09978, EC 6.3.4.20)
- Ureidoacrylate + H2O <=> Aminoacrylate + Carbamate (R09980, EC 3.5.1.110)
- (Z)-3-Ureidoacrylate peracid + NADH + H+ <=> Ureidoacrylate + NAD+ + H2O (R09981)
- Aminoacrylate + H2O <=> 3-Oxopropanoate + Ammonia (R09983, EC 3.5.1.-)
- 2,3-Epoxymenaquinone + Gla protein + H2O <=> Menaquinol + Gla protein precursor + CO2 + Oxygen (R09991, EC 4.1.1.90)
- 2,3-Epoxymenaquinone + Dithiothreitol <=> Menaquinone + Oxidized dithiothreitol + H2O (R09992, EC 1.17.4.4)
- 4-Amino-5-aminomethyl-2-methylpyrimidine + H2O <=> 4-Amino-5-hydroxymethyl-2-methylpyrimidine + Ammonia (R09993, EC 3.5.99.2, 3.5.99.-)
- (2R,3R)-3-Methylornithinyl-N6-lysine + NAD+ + H2O <=> (2R,3R)-3-Methylglutamyl-5-semialdehyde-N6-lysine + Ammonia + NADH + H+ (R10012, EC 1.4.1.-)
- (2R,3R)-3-Methylglutamyl-5-semialdehyde-N6-lysine <=> L-Pyrrolysine + H2O (R10013)
- Amorpha-4,11-diene + Oxygen + [Reduced NADPH---hemoprotein reductase] <=> Artemisinic alcohol + [Oxidized NADPH---hemoprotein reductase] + H2O (R10023, EC 1.14.14.114, 1.14.13.158)
- Artemisinic alcohol + Oxygen + [Reduced NADPH---hemoprotein reductase] <=> Artemisinic aldehyde + [Oxidized NADPH---hemoprotein reductase] + 2 H2O (R10024, EC 1.14.14.114, 1.14.13.158)
- Artemisinic aldehyde + Oxygen + [Reduced NADPH---hemoprotein reductase] <=> Artemisinate + [Oxidized NADPH---hemoprotein reductase] + H2O (R10025, EC 1.14.14.114, 1.14.13.158)
- Amorpha-4,11-diene + 3 Oxygen + 3 [Reduced NADPH---hemoprotein reductase] <=> Artemisinate + 3 [Oxidized NADPH---hemoprotein reductase] + 4 H2O (R10026, EC 1.14.14.114, 1.14.13.158)
- L-Isoleucine + Oxygen + [Reduced NADPH---hemoprotein reductase] <=> N-Hydroxy-L-isoleucine + [Oxidized NADPH---hemoprotein reductase] + H2O (R10027, EC 1.14.14.38, 1.14.14.39)
- N-Hydroxy-L-isoleucine + Oxygen + [Reduced NADPH---hemoprotein reductase] <=> N,N-Dihydroxy-L-isoleucine + [Oxidized NADPH---hemoprotein reductase] + H2O (R10028, EC 1.14.14.38, 1.14.14.39)
- N,N-Dihydroxy-L-isoleucine <=> (E)-2-Methylbutanal oxime + CO2 + H2O (R10029, EC 1.14.14.38, 1.14.14.39)
- L-Valine + Oxygen + [Reduced NADPH---hemoprotein reductase] <=> N-Hydroxy-L-valine + [Oxidized NADPH---hemoprotein reductase] + H2O (R10031, EC 1.14.14.38, 1.14.14.39)
- N-Hydroxy-L-valine + Oxygen + [Reduced NADPH---hemoprotein reductase] <=> N,N-Dihydroxy-L-valine + [Oxidized NADPH---hemoprotein reductase] + H2O (R10032, EC 1.14.14.38, 1.14.14.39)
- N,N-Dihydroxy-L-valine <=> (E)-2-Methylpropanal oxime + CO2 + H2O (R10033, EC 1.14.14.38, 1.14.14.39)
- Dhurrin + H2O <=> (S)-4-Hydroxymandelonitrile + beta-D-Glucose (R10035, EC 3.2.1.21)
- (Z)-2-Methylbutanal oxime + NADPH + H+ + Oxygen <=> (2R)-2-Hydroxy-2-methylbutanenitrile + NADP+ + 2 H2O (R10036)
- (Z)-2-Methylpropanal oxime + NADPH + H+ + Oxygen <=> Acetone cyanohydrin + NADP+ + 2 H2O (R10038)
- Lotaustralin + H2O <=> (2R)-2-Hydroxy-2-methylbutanenitrile + beta-D-Glucose (R10039, EC 3.2.1.21)
- Linamarin + H2O <=> Acetone cyanohydrin + beta-D-Glucose (R10040, EC 3.2.1.21)
- Benzene + Oxygen + NADH + H+ <=> Phenol + NAD+ + H2O (R10042, EC 1.14.13.244)
- Phenol + Oxygen + NADH + H+ <=> Catechol + NAD+ + H2O (R10043, EC 1.14.13.244)
- [(1R)-2,2,3-Trimethyl-5-oxocyclopent-3-enyl]acetyl-CoA + Oxygen + NADPH + H+ <=> [(2R)-3,3,4-Trimethyl-6-oxo-3,6-dihydro-1H-pyran-2-yl]acetyl-CoA + NADP+ + H2O (R10044, EC 1.14.13.160)
- (+)-Camphor + NADPH + H+ + Oxygen <=> (+)-6-exo-Hydroxycamphor + NADP+ + H2O (R10045, EC 1.14.13.161)
- Nicotinate D-ribonucleoside + H2O <=> Nicotinate + D-Ribose (R10046, EC 3.2.2.3)
- (+)-Camphor + Reduced putidaredoxin + Oxygen <=> (+)-6-endo-Hydroxycamphor + Oxidized putidaredoxin + H2O (R10047, EC 1.14.15.10)
- Bornane-2,6-dione + H2O <=> [(1S)-4-Hydroxy-2,2,3-trimethylcyclopent-3-enyl]acetate (R10051, EC 3.7.1.18)
- Violaxanthin + 2 Ascorbate <=> Zeaxanthin + 2 Dehydroascorbate + 2 H2O (R10055, EC 1.23.5.1)
- 4,4-Dimethyl-5alpha-cholest-7-en-3beta-ol + 6 Ferrocytochrome b5 + 3 Oxygen + 6 H+ <=> 3beta-Hydroxy-4beta-methyl-5alpha-cholest-7-ene-4alpha-carboxylate + 6 Ferricytochrome b5 + 4 H2O (R10057, EC 1.14.18.9)
- ent-Kaurene + 3 [Reduced NADPH---hemoprotein reductase] + 3 Oxygen <=> Kaur-16-en-18-oic acid + 3 [Oxidized NADPH---hemoprotein reductase] + 4 H2O (R10066, EC 1.14.14.86, 1.14.13.78)
- Kaur-16-en-18-oic acid + 3 [Reduced NADPH---hemoprotein reductase] + 3 Oxygen <=> Gibberellin A12 + 3 [Oxidized NADPH---hemoprotein reductase] + 4 H2O (R10067, EC 1.14.14.107, 1.14.13.79)
- Magnesium protoporphyrin monomethyl ester + 3 NADPH + 3 H+ + 3 Oxygen <=> Divinylprotochlorophyllide + 3 NADP+ + 5 H2O (R10068, EC 1.14.13.81)
- Flavanone + 2 [Reduced NADPH---hemoprotein reductase] + 2 Oxygen <=> 3',5'-Dihydroxyflavanone + 2 [Oxidized NADPH---hemoprotein reductase] + 2 H2O (R10069, EC 1.14.14.81)
- Zeaxanthin + 4 Reduced ferredoxin + 4 H+ + 2 Oxygen <=> Violaxanthin + 4 Oxidized ferredoxin + 2 H2O (R10070, EC 1.14.15.21)
- (+)-epi-Isozizaene + 4 Reduced [2Fe-2S] ferredoxin + 4 H+ + 2 Oxygen <=> Albaflavenone + 4 Oxidized [2Fe-2S] ferredoxin + 3 H2O (R10072, EC 1.14.15.39, 1.14.13.106)
- Vetispiradiene + 2 [Reduced NADPH---hemoprotein reductase] + 2 Oxygen <=> Solavetivone + 2 [Oxidized NADPH---hemoprotein reductase] + 3 H2O (R10073, EC 1.14.14.151, 1.14.13.121)
- 1,8-Cineole + [Reduced NADPH---hemoprotein reductase] + Oxygen <=> 2-exo-Hydroxy-1,8-cineole + [Oxidized NADPH---hemoprotein reductase] + H2O (R10076, EC 1.14.14.56, 1.14.13.157)
- Abietinol + [Reduced NADPH---hemoprotein reductase] + Oxygen <=> Abieta-7,13-dien-18,18-diol + [Oxidized NADPH---hemoprotein reductase] + H2O (R10077, EC 1.14.14.145, 1.14.13.109)
- Abieta-7,13-dien-18,18-diol <=> Abietal + H2O (R10078, EC 1.14.14.145)
- Chlorophyllide + 2 Oxygen + 2 NADPH + 2 H+ <=> Chlorophyllide b + 3 H2O + 2 NADP+ (R10080, EC 1.14.13.122)
- L-Glutamate + 2 Oxidized ferredoxin + H2O <=> Ammonia + 2-Oxoglutarate + 2 Reduced ferredoxin + 2 H+ (R10086, EC 1.4.7.1)
- D-Ribose 5-phosphate + D-Glyceraldehyde 3-phosphate + Ammonia <=> Pyridoxal phosphate + 4 H2O + Orthophosphate (R10088, EC 4.3.3.6)
- D-Ribose 5-phosphate + D-Glyceraldehyde 3-phosphate + L-Glutamine <=> Pyridoxal phosphate + L-Glutamate + 3 H2O + Orthophosphate (R10089, EC 4.3.3.6)
- HCO3- + H+ <=> CO2 + H2O (R10092, EC 4.2.1.1)
- 4-Methylaminobutyrate + Oxygen + H2O <=> Succinate semialdehyde + Methylamine + Hydrogen peroxide (R10101, EC 1.5.3.21)
- 4-Methylaminobutyrate + Oxygen + H2O <=> 4-Aminobutanoate + Formaldehyde + Hydrogen peroxide (R10102, EC 1.5.3.19)
- Pseudooxynicotine + H2O + 2 Ferricytochrome c <=> 4-Oxo-1-(3-pyridyl)-1-butanone + Methylamine + 2 Ferrocytochrome c + 2 H+ (R10103, EC 1.4.2.3)
- 4-Oxo-1-(3-pyridyl)-1-butanone + NADP+ + H2O <=> 3-Succinoylpyridine + NADPH + H+ (R10105, EC 1.2.1.83)
- 2 L-Arginine + 3 NADH + 3 H+ + 4 Oxygen <=> 2 L-Citrulline + 2 Nitric oxide + 3 NAD+ + 4 H2O (R10106)
- L-Arginine + Oxygen + NADH + H+ <=> N(omega)-Hydroxyarginine + NAD+ + H2O (R10107)
- 2 N(omega)-Hydroxyarginine + NADH + H+ + 2 Oxygen <=> 2 L-Citrulline + 2 Nitric oxide + NAD+ + 2 H2O (R10108)
- 3-Hydroxyglutaryl-[acp] methyl ester <=> Enoylglutaryl-[acp] methyl ester + H2O (R10117, EC 4.2.1.59)
- 3-Hydroxypimeloyl-[acp] methyl ester <=> Enoylpimeloyl-[acp] methyl ester + H2O (R10121, EC 4.2.1.59)
- Long-chain acyl-[acyl-carrier protein] + 2 Reduced flavodoxin + 3 Oxygen <=> Pimeloyl-[acyl-carrier protein] + n-Alkanal + 2 Oxidized flavodoxin + 3 H2O (R10123, EC 1.14.14.46)
- Biotin sulfoxide + NADPH + H+ <=> Biotin + NADP+ + H2O (R10127, EC 1.-.-.-)
- Azomycin + H2O <=> Imidazol-2-one + Nitrite (R10133, EC 3.5.99.9)
- Mycophenolic acid O-acyl-glucuronide + H2O <=> Mycophenolate + D-Glucuronate (R10134, EC 3.1.1.93)
- 2-Oxo-3-(5-oxofuran-2-ylidene)propanoate + H2O <=> Maleylpyruvate (R10135, EC 3.1.1.91)
- Pentalenolactone D + 2-Oxoglutarate + Oxygen <=> Pentalenolactone E + Succinate + CO2 + H2O (R10143, EC 1.14.11.36)
- Pentalenolactone D + 2 2-Oxoglutarate + 2 Oxygen <=> Pentalenolactone F + 2 Succinate + 2 CO2 + H2O (R10145, EC 1.14.11.36)
- Sulfite + 3 NADH + 3 H+ <=> Hydrogen sulfide + 3 NAD+ + 3 H2O (R10146)
